Curated chemical-gene interactions, Comparative Toxicogenomics Database
Organism: Gallus gallus

Effects on cell and tissue processes:
- [Thiram affects quinone metabolic process] which results in decreased abundance of the compound, in Heart (PMID 36288636)

Compound: flumequine (MeSH C012976)
